Pathway figure: Regulation of trophectoderm (TE) lineage specification by mevalonate pathway
Paper: Statins inhibit blastocyst formation by preventing geranylgeranylation. Vernadeth B. Alarcon, et al. Mol Hum Reprod. 2016 May;22(5):350-363. PMC4847613, F6
Possible Homo sapiens genes, matched automatically to the figure's text: HMGCR, RHO, TEAD4, CDX2, GATA3
Possible Mus musculus genes, matched automatically to the figure's text: Hmgcr, Rho, Tead4, Cdx2, Gata3

Caption: Model for regulation of trophectoderm (TE) lineage specification by mevalonate pathway. 3-hydroxy-3-methylglutaryl-coenzyme A (HMG-CoA) reductase (HMGCR) converts HMG-CoA into mevalonic acid (MVA), which is transformed into farnesyl pyrophosphate (FPP) and then into geranylgeranyl pyrophosphate (GGPP). Geranylgeranyl transferase (GGTase) attaches the geranylgeranyl (GG) moiety of GGPP onto RHO. Geranylgeranylated RHO becomes active by binding to guanosine triphosphate (GTP), which is essential for apical-basal cell polarization. Proper apical-basal cell polarity is required to suppress HIPPO signaling, which leads to nuclear localization of YAP. YAP forms a complex with TEAD4, and acts as a transcriptional activator, which directly or indirectly up-regulates transcription of trophectoderm-specific genes, Cdx2 and Gata3. See the text for further discussion on this model.
